FAM124A: innate immunity interactions
Curated in InnateDB. Organism: Homo sapiens.

AES interacts with FAM124A (physical association). two hybrid, PMID 25416956
Phosphorylation of FAM124A by SRPK1 (phosphorylation reaction; SRPK1 as enzyme, FAM124A as enzyme target). protein kinase assay, PMID 23602568